Organism: Homo sapiens

Ligands in cell-cell communication lists:
IL25 (Interleukin-25): listed by Qiao 2014

Receptor: NCOR1
Protein name: Nuclear receptor corepressor 1